Pathway figure: Exposure to drugs of abuse results in epigenetic alterations throughout the brain reward circuitry
Paper: Regulation of Chromatin States by Drugs of Abuse. Deena M Walker, et al. Curr Opin Neurobiol. ;0:112-121. PMC4293340, F1

Caption: Exposure to drugs of abuse results in epigenetic alterations throughout the brain reward circuitry. The major brain regions involved in mesolimbic reward pathway are depicted in the rodent brain: dopaminergic neurons (green) in the ventral tegmental area (VTA) project to the nucleus accumbens (NAc), prefrontal cortex (PFC), amygdala (AMY) and hippocampus (HPC). The NAc also receives glutamatergic (red) innervation from the PFC, AMY and HPC. While the mechanisms of action are specific for each drug, most drugs of abuse increase dopaminergic signaling from VTA to other regions of the reward circuitry. Many studies investigating epigenetic mechanisms of addiction have focused on the NAc as it is a major region of integration for rewarding stimuli. Modified from []with permission.
